Pathway: protein glycosylation
Organism: Plasmodium berghei (strain Anka)

Class: Protein modification

Member: GDP-fucose protein O-fucosyltransferase 2, gene POFUT2, UniProt A0A509AKB8, EC 2.4.1.221
  L-seryl-[protein] + GDP-beta-L-fucose => 3-O-(alpha-L-fucosyl)-L-seryl-[protein] + GDP + H(+) [RHEA:63644]
  L-threonyl-[protein] + GDP-beta-L-fucose => 3-O-(alpha-L-fucosyl)-L-threonyl-[protein] + GDP + H(+) [RHEA:70491]
  Location: Endoplasmic reticulum
  Evidence for the pathway: by similarity
